Pathway: GMP biosynthesis
Organism: Nitrosospira multiformis (strain ATCC 25196 / NCIMB 11849 / C 71)

Class: Purine metabolism

Sub-pathway: GMP from XMP (L-Gln route)
Step 1 of 1: GMP synthase [glutamine-hydrolyzing], gene guaA (Nmul_A1199), UniProt Q2Y9R9, EC 6.3.5.2
  XMP + L-glutamine + ATP + H2O = GMP + L-glutamate + AMP + diphosphate + 2 H(+) [RHEA:11680]
  Evidence for the pathway: by sequence model
